Curated chemical-gene interactions, Comparative Toxicogenomics Database
Organism: organism not stated

The compound binds to protein:
- AKT1 (PMID 18574825)

Compound: Polyphosphates (MeSH D011122)
